Impaired Platelet Aggregation leads to Increase, Vascular disrupting effects
Key event relationship 3029, AOP-Wiki
Upstream event: Impaired Platelet Aggregation
Downstream event: Increase, Vascular disrupting effects

Part of:
- The AOP framework on ROS-mediated oxidative stress induced vascular disrupting effects (AOP 511)